Folate biosynthesis

41 reactions in ModelSEED biochemistry, ordered through shared intermediates.

1. GTP 8,9-hydrolase (rxn00302): H2O + GTP <=> Formamidopyrimidine nucleoside triphosphate. EC 3.5.4.16; dG'0 1.4 +/- 0.0 kcal/mol (openTECR)
2. formamidopyrimidine nucleoside triphosphate amidohydrolase (rxn03419): H2O + Formamidopyrimidine nucleoside triphosphate <=> Formate + H+ + 2,5-Diaminopyrimidine nucleoside triphosphate. EC 3.5.4.16
3. 2,5-Diaminopyrimidine nucleoside triphosphate mutase (rxn03421): 2,5-Diaminopyrimidine nucleoside triphosphate <=> 2,5-Diamino-6-(5'-triphosphoryl-3',4'-trihydroxy-2'-oxopentyl)- amino-4-oxopyrimidine. EC 3.5.4.16; dG'0 -1.6 +/- 0.3 kcal/mol (eQuilibrator)
4. 2-Amino-4-hydroxy-6-(erythro-1,2,3-trihydroxypropyl) dihydropteridine triphosphate hydrolase (rxn03174): 2,5-Diamino-6-(5'-triphosphoryl-3',4'-trihydroxy-2'-oxopentyl)- amino-4-oxopyrimidine => H2O + 7,8-Dihydroneopterin 3'-triphosphate. EC 3.5.4.16
5. 2-amino-4-hydroxy-6-(erythro-1,2,3-trihydroxypropyl) dihydropteridine triphosphate lyase (rxn02986): 7,8-Dihydroneopterin 3'-triphosphate <=> Triphosphate + 6-Pyruvoyltetrahydropterin. EC 4.2.3.12
6. 6-Lactoyl-5,6,7,8-tetrahydropterin:NADP+ 2'-oxidoreductase (rxn02985): NADP + 6-Lactoyl-5,6,7,8-tetrahydropterin <=> NADPH + H+ + 6-Pyruvoyltetrahydropterin. EC 1.1.1.153, 1.1.1.220
7. chorismate:L-glutamine aminotransferase (rxn01257): L-Glutamine + Chorismate <=> L-Glutamate + ADC. EC 2.6.1.85
8. Tetrahydrofolate:L-glutamate gamma-ligase (ADP-forming) (rxn00689): ATP + L-Glutamate + Tetrahydrofolate <=> ADP + Phosphate + H+ + THF-L-glutamate. EC 6.3.2.17
9. tetrahydropteroyl-poly-gamma-glutamate gamma-glutamylhydrolase (rxn06628): THF-L-glutamate <=> Tetrahydrofolate + Poly-L-glutamate. EC 3.4.19.9
10. 5,6,7,8-tetrahydrofolate:NAD+ oxidoreductase (rxn00684): NAD + Tetrahydrofolate <=> NADH + H+ + Dihydrofolate. EC 1.5.1.3; dG'0 8.6 +/- 0.5 kcal/mol (eQuilibrator)
11. dihydrofolate:NAD+ oxidoreductase (rxn01601): NAD + Dihydrofolate <=> NADH + H+ + Folate. EC 1.5.1.3
12. 5,6,7,8-tetrahydrofolate:NADP+ oxidoreductase (rxn12649): 2 NADPH + 2 H+ + Folate <=> 2 NADP + Tetrahydrofolate. EC 1.5.1.3
13. 5,6,7,8-tetrahydrofolate:NADP+ oxidoreductase (rxn00686): NADP + Tetrahydrofolate <=> NADPH + H+ + Dihydrofolate. EC 1.5.1.3; dG'0 4.5 +/- 1.5 kcal/mol (openTECR)
14. dihydrofolate:NADP+ oxidoreductase (rxn01602): NADP + Dihydrofolate <=> NADPH + H+ + Folate. EC 1.5.1.3
15. 5,6,7,8-tetrahydrofolate:NAD+ oxidoreductase (rxn14120): 2 NAD + Tetrahydrofolate <=> 2 NADH + 2 H+ + Folate. EC 1.5.1.3
16. 5,6,7,8-tetrahydrobiopterin:NAD+ oxidoreductase (rxn01313): NAD + Tetrahydrobiopterin => NADH + H+ + Dihydrobiopterin. EC 1.5.1.34, 1.6.99.7
17. 5,6,7,8-tetrahydrobiopterin:NADP+ oxidoreductase (rxn01314): NADP + Tetrahydrobiopterin => NADPH + H+ + Dihydrobiopterin. EC 1.5.1.34
18. Tetrahydrobiopterin:NADP+ oxidoreductase (rxn01324): NADP + Tetrahydrobiopterin <=> NADPH + H+ + 6-Lactoyl-5,6,7,8-tetrahydropterin. EC 1.1.1.153
19. R03388 (rxn02430): NADP + H4MPT <=> NADPH + H+ + 7,8-Dihydromethanopterin. EC 1.5.1.47
20. 7-aminomethyl-7-carbaguanine:NADP+ oxidoreductase (rxn07436): 2 NADP + Base Q <=> 2 NADPH + 3 H+ + 7-Cyano-7-deazaguanine. EC 1.7.1.13
21. GTP 8,9-lyase (cyclic pyranopterin monophosphate-forming) (rxn16231): H2O + GTP <=> PPi + Precursor Z. EC 4.1.99.18
22. R09395 (rxn16232): 2 S-donor + Precursor Z <=> Molybdopterin
23. 7-aminomethyl-7-carbaguanine:NADP+ oxidoreductase (rxn39829): 2 NADP + 7-Aminomethyl-7-carbaguanine <=> 2 NADPH + 3 H+ + 7-Cyano-7-deazaguanine. EC 1.7.1.13
24. 7,8-dihydropteroate:L-glutamate ligase (ADP-forming) (rxn01603): ATP + L-Glutamate + Dihydropteroate <=> ADP + Phosphate + H+ + Dihydrofolate. EC 6.3.2.12, 6.3.2.17
25. 2-amino-4-hydroxy-6-hydroxymethyl-7,8-dihydropteridine:4-aminobenzoate 2-amino-4-hydroxydihydropteridine-6-methenyltransferase (rxn02200): ABEE + 6-hydroxymethyl dihydropterin <=> H2O + Dihydropteroate. EC 2.5.1.15
26. 2-amino-4-hydroxy-6-hydroxymethyl-7,8-dihydropteridine-diphosphate:4-aminobenzoate 2-amino-4-hydroxydihydropteridine-6-methenyltransferase (rxn02201): ABEE + 2-Amino-4-hydroxy-6-hydroxymethyl-7-8-dihydropteridinediphosphate => PPi + Dihydropteroate. EC 2.5.1.15
27. ATP:2-amino-4-hydroxy-6-hydroxymethyl-7,8-dihydropteridine 6'-pyrophosphotransferase (rxn02503): ATP + 6-hydroxymethyl dihydropterin <=> AMP + H+ + 2-Amino-4-hydroxy-6-hydroxymethyl-7-8-dihydropteridinediphosphate. EC 2.7.6.3
28. 2-amino-4-hydroxy-6-(D-erythro-1,2,3-trihydroxypropyl)-7,8-dihydropteridine glycolaldehyde-lyase (rxn02504): Dihydroneopterin <=> Glycolaldehyde + 6-hydroxymethyl dihydropterin. EC 4.1.2.25
29. 2-Amino-4-hydroxy-6-(erythro-1,2,3-trihydroxypropyl) dihydropteridine triphosphate phosphohydrolase (alkaline optimum) (rxn03167): 3 H2O + 7,8-Dihydroneopterin 3'-triphosphate => 3 Phosphate + 2 H+ + Dihydroneopterin. EC 3.1.3.1
30. R04622 (rxn06746): Dihydroneopterin + A <=> Neopterin + AH2
31. R04621 (rxn03168): H2O + Dihydroneopterin phosphate => Phosphate + Dihydroneopterin. EC 3.6.1.-; dG'0 -3.6 +/- 0.3 kcal/mol (eQuilibrator)
32. R04638 (rxn03173): H2O + 7,8-Dihydroneopterin 3'-triphosphate => PPi + H+ + Dihydroneopterin phosphate. EC 3.6.1.-, 3.6.1.67; dG'0 -9.5 +/- 1.6 kcal/mol (dGPredictor)
33. R05122 (rxn03471): 2 S-Adenosyl-L-methionine + 2,5-Diamino-6-(5'-triphosphoryl-3',4'-trihydroxy-2'-oxopentyl)- amino-4-oxopyrimidine => H2O + 2 S-Adenosyl-homocysteine + 2 H+ + 6-(3'-Triphosphoryl-1'-methylglyceryl)-7-methyl-7,8-dihydrobiopterin
34. 4-amino-4-deoxychorismate pyruvate-lyase (rxn03841): ADC => Pyruvate + H+ + ABEE. EC 4.1.3.38
35. tetrahydromethanopterin:alpha-L-glutamate ligase (ADP-forming) (rxn10543): ATP + L-Glutamate + H4MPT <=> ADP + Phosphate + H+ + tetrahydrosarcinapterin. EC 6.3.2.33; dG'0 -4.2 +/- 0.7 kcal/mol (eQuilibrator)
36. Tetrahydrofolyl-[Glu](n):L-glutamate gamma-ligase (ADP-forming) (rxn15454): ATP + L-Glutamate <=> ADP + Phosphate + THF-L-glutamate. EC 6.3.2.17
37. tetrahydropteroyl-poly-gamma-glutamate gamma-glutamylhydrolase (rxn39454): H2O + THF-L-glutamate <=> L-Glutamate + Tetrahydrofolate
38. RXN-6102.d (rxn27860): ATP + L-Glutamate + Tetrahydrofolate <=> ADP + Phosphate + H+ + Tetrahydrofolyl-[Glu](2). EC 6.3.2.17
39. 7,8-dihydroneopterin 3'-triphosphate acetaldehyde-lyase (6-carboxy-5,6,7,8-tetrahydropterin and triphosphate-forming) (rxn16806): H2O + 7,8-Dihydroneopterin 3'-triphosphate <=> H+ + Acetaldehyde + Triphosphate + 6-Carboxy-5,6,7,8-tetrahydropterin. EC 4.1.2.50
40. 6-carboxy-5,6,7,8-tetrahydropterin ammonia-lyase (rxn39964): H+ + 6-Carboxy-5,6,7,8-tetrahydropterin => NH3 + 7-Carboxy-7-carbaguanine. EC 4.3.99.3
41. 7-carboxy-7-carbaguanine:ammonia ligase (ADP-forming) (rxn16824): ATP + NH3 + 7-Carboxy-7-carbaguanine => H2O + ADP + Phosphate + H+ + 7-Cyano-7-deazaguanine. EC 6.3.4.20